PCB 180
Catostomus macrocheilus, Comparative Toxicogenomics Database, MeSH C410127

PCB 180 affects the expression of mRNA:
- AOC1, ARF6, CYB5R3, FAM32A, NFIX, PLA2G3, WWOX (PMID 24050789)
